BRACHYDACTYLY, TYPE E1
Organism: Homo sapiens
Source: DisGeNet, disease

Members (2):
1. HDAC4, HOXD13